fipronil
Musca domestica, Comparative Toxicogenomics Database, MeSH C082360

Interactions in context:
- fipronil inhibits the reaction [gamma-Aminobutyric Acid results in increased activity of RDL protein] (PMID 17201770)
